Regulon: MgrR regulon
Species: Escherichia coli K-12 MG1655
Database: RegulonDB 14.5
Encoded by: mgrR
Also called: MgrR
Regulator type: small RNA
Targets: 4 genes (0 activated, 4 repressed, 0 both)
Sequences: binding site in capitals, flanks in lower case

Regulated transcription units and genes:
- ygdQ: ygdQ, PF03741 family inner membrane protein YgdQ
    repressor, site ttagatgttaTTTGCATGGATaaccgatcct at 11.0 from the first gene; weak evidence (inferred by a human based on computational evidence; inferred from direct assay). PMID 19889087, 30217864
- eptB: eptB, phosphoethanolamine transferase EptB
    repressor, site tccagggtttGTTTGCATGAGATAcatcaaatcg at 0.5 from the first gene; weak evidence (inferred by a human based on computational evidence; inferred from mutant phenotype; inferred from direct assay). PMID 19889087, 23659637, 30217864
- soxS: soxS, DNA-binding transcriptional dual regulator SoxS
    repressor, site ttcaggatctTATCGCATGGATTGAcgagcatatt at 36.0 from the first gene; strong evidence (site mutation; inferred from mutant phenotype). PMID 27137887
- pitA: pitA, metal phosphate:H+ symporter PitA
    repressor, site ttcaacttttTGGGTGTTTTGCTGGGTGGTCTGAGTGTtgcctatgcc at 200.5 from the first gene; weak evidence (inferred from expression pattern; inferred from mutant phenotype). PMID 30276893
